Illustration of mechanism
DNA dioxygenase TET2 deficiency aggravates sepsis-induced acute lung injury by targeting ITGA10 via the PI3K/AKT signaling pathway. Hongxue Fu, et al. Cell Mol Biol Lett. 2025;30(NA). PMC12090539, F7

Illustration of mechanism. TET2 deficiency can aggravate the apoptosis and inflammation of LPS-treated HPMECs. Loss of TET2 reduces the expression of ITGA10, thereby weakening the activity of the PI3K-AKT signaling pathway, promoting dysfunction of pulmonary vascular endothelial cells and exacerbating the symptoms of sepsis-induced acute lung injury
